Pathway figure: Pathway of 2,4,5-T degradation
Paper: Novel Pathway for Conversion of Chlorohydroxyquinol to Maleylacetate in Burkholderia cepacia AC1100. Olga Zaborina, et al. J Bacteriol. 1998 Sep;180(17):4667-4675. PMC107482, FIG. 7
Candidate Homo sapiens genes, from OCR of the figure and alias matching: C1QC, C1QB, C1R, HBQ1, C1S, C1QA

Caption: Pathway of 2,4,5-T degradation. The tftA and tftB genes encode two subunits of the 2,4,5-T oxygenase responsible for the conversion of 2,4,5-T to 2,4,5-TCP (, ). A two-component flavin-containing monooxygenase encoded by the tftC and tftD genes () catalyzes the para-hydroxylation of 2,4,5-TCP to yield 2,5-DCHQ (, ). A second hydroxylation step by the same enzyme converts 2,5-DCHQ to 5-CHQ (). The tftG gene product catalyzes dechlorination of 5-CHQ to yield HQox (this work). An HBQ reductase reduces HQox to HQ before HQDO, encoded by the tftH gene, can catalyze ring cleavage to yield MA (this work and reference ). Maleylacetate reductase, encoded by the tftE gene, catalyzes the reduction of MA to 3-oxoadipate (), which ultimately is converted to tricarboxylic acid cycle intermediates.
